Neurokinin A (substance K) binding to its receptor (TACR2/NK2R) triggers adenylate cyclase-activating G protein-coupled receptor signaling pathway (Human)
GO-CAM causal activity model. Organism: Homo sapiens.

Steps, upstream to downstream:
1. receptor ligand activity, enabled by TAC1 [direct assay: PMID 35882833]
   input: TACR2 [PMID 35882833]
   occurs in: extracellular region [GO_REF:0000024]
   part of: adenylate cyclase-activating G protein-coupled receptor signaling pathway [GO_REF:0000024]
   directly positively regulates (+) step 2 (TACR2 substance K receptor activity) [direct assay: PMID 35882833]
2. substance K receptor activity, enabled by TACR2 [direct assay: PMID 35882833]
   input: GNAS [PMID 17371796]
   occurs in: plasma membrane [PMID 37968728]
   part of: adenylate cyclase-activating G protein-coupled receptor signaling pathway [GO_REF:0000024]
   directly positively regulates (+) step 3 (GNAS G protein activity) [author statement without traceable support: PMID 17371796]
3. G protein activity, enabled by GNAS [direct assay: PMID 10200251]
   occurs in: cytoplasmic side of plasma membrane [PMID 12135370]
   part of: adenylate cyclase-activating G protein-coupled receptor signaling pathway [PMID 10200251]

Gene products: GNAS, TAC1, TACR2